Organism: Escherichia coli (strain UTI89 / UPEC)

Member: Phospho-N-acetylmuramoyl-pentapeptide-transferase, gene mraY (UTI89_C0096), UniProt Q1RGA8, EC 2.7.8.13
  UDP-N-acetyl-alpha-D-muramoyl-L-alanyl-gamma-D-glutamyl-meso-2,6-diaminopimeloyl-D-alanyl-D-alanine + di-trans,octa-cis-undecaprenyl phosphate = di-trans,octa-cis-undecaprenyl diphospho-N-acetyl-alpha-D-muramoyl-L-alanyl-D-glutamyl-meso-2,6-diaminopimeloyl-D-alanyl-D-alanine + UMP [RHEA:28386]
  Cofactors: Mg(2+)
  Location: Cell inner membrane; Multi-pass membrane protein
  Function: Catalyzes the initial step of the lipid cycle reactions in the biosynthesis of the cell wall peptidoglycan: transfers peptidoglycan precursor phospho-MurNAc-pentapeptide from UDP-MurNAc-pentapeptide onto the lipid carrier undecaprenyl phosphate, yielding undecaprenyl-pyrophosphoryl-MurNAc-pentapeptide, known as lipid I.
  Evidence for the pathway: by sequence model
Member: Biosynthetic peptidoglycan transglycosylase, gene mtgA (UTI89_C3644), UniProt Q1R6C6, EC 2.4.99.28
  [GlcNAc-(1->4)-Mur2Ac(oyl-L-Ala-gamma-D-Glu-L-Lys-D-Ala-D-Ala)](n)-di-trans,octa-cis-undecaprenyl diphosphate + beta-D-GlcNAc-(1->4)-Mur2Ac(oyl-L-Ala-gamma-D-Glu-L-Lys-D-Ala-D-Ala)-di-trans,octa-cis-undecaprenyl diphosphate = [GlcNAc-(1->4)-Mur2Ac(oyl-L-Ala-gamma-D-Glu-L-Lys-D-Ala-D-Ala)](n+1)-di-trans,octa-cis-undecaprenyl diphosphate + di-trans,octa-cis-undecaprenyl diphosphate + H(+) [RHEA:23708]
  Location: Cell inner membrane; Single-pass membrane protein
  Evidence for the pathway: by sequence model
Member: UDP-N-acetylglucosamine 1-carboxyvinyltransferase, gene murA (UTI89_C3623), UniProt Q1R6E7, EC 2.5.1.7
  phosphoenolpyruvate + UDP-N-acetyl-alpha-D-glucosamine = UDP-N-acetyl-3-O-(1-carboxyvinyl)-alpha-D-glucosamine + phosphate [RHEA:18681]
  Location: Cytoplasm
  Evidence for the pathway: by sequence model
Member: UDP-N-acetylmuramate--L-alanine ligase, gene murC (UTI89_C0100), UniProt Q1RGA4, EC 6.3.2.8
  UDP-N-acetyl-alpha-D-muramate + L-alanine + ATP = UDP-N-acetyl-alpha-D-muramoyl-L-alanine + ADP + phosphate + H(+) [RHEA:23372]
  Location: Cytoplasm
  Function: Cell wall formation.
  Evidence for the pathway: by sequence model
Member: UDP-N-acetylmuramoylalanine--D-glutamate ligase, gene murD (UTI89_C0097), UniProt Q1RGA7, EC 6.3.2.9
  UDP-N-acetyl-alpha-D-muramoyl-L-alanine + D-glutamate + ATP = UDP-N-acetyl-alpha-D-muramoyl-L-alanyl-D-glutamate + ADP + phosphate + H(+) [RHEA:16429]
  Location: Cytoplasm
  Function: Cell wall formation. Catalyzes the addition of glutamate to the nucleotide precursor UDP-N-acetylmuramoyl-L-alanine (UMA).
  Evidence for the pathway: by sequence model
Member: UDP-N-acetylglucosamine--N-acetylmuramyl-(pentapeptide) pyrophosphoryl-undecaprenol N-acetylglucosamine transferase, gene murG (UTI89_C0099), UniProt Q1RGA5, EC 2.4.1.227
  di-trans,octa-cis-undecaprenyl diphospho-N-acetyl-alpha-D-muramoyl-L-alanyl-D-glutamyl-meso-2,6-diaminopimeloyl-D-alanyl-D-alanine + UDP-N-acetyl-alpha-D-glucosamine = di-trans,octa-cis-undecaprenyl diphospho-[N-acetyl-alpha-D-glucosaminyl-(1->4)]-N-acetyl-alpha-D-muramoyl-L-alanyl-D-glutamyl-meso-2,6-diaminopimeloyl-D-alanyl-D-alanine + UDP + H(+) [RHEA:31227]
  Location: Cell inner membrane; Peripheral membrane protein; Cytoplasmic side
  Function: Cell wall formation. Catalyzes the transfer of a GlcNAc subunit on undecaprenyl-pyrophosphoryl-MurNAc-pentapeptide (lipid intermediate I) to form undecaprenyl-pyrophosphoryl-MurNAc-(pentapeptide)GlcNAc (lipid intermediate II).
  Evidence for the pathway: by sequence model
Member: Glutamate racemase, gene murI (UTI89_C4562), UniProt Q1R3U0, EC 5.1.1.3
  L-glutamate = D-glutamate [RHEA:12813]
  Evidence for the pathway: by sequence model

Pathway: peptidoglycan biosynthesis (cell wall biogenesis) in Escherichia coli (strain UTI89 / UPEC).
